Organism: Homo sapiens
Source: CORUM
Cell line: HEK 293T cells
Purification: anti tag coimmunoprecipitation
Reference: PMID 15239958

Subunits (2):
- NRP1 (neuropilin 1): Neuropilin-1
- PLXND1 (plexin D1): Plexin-D1

Complex: Nrp1-PlexinD1 complex
PlexinD1-Npn1 form a functional receptor for Sema3C.
Functions: angiogenesis; blood vessel development; vasculature development; heart development; cardiac muscle tissue development
